DDX1 (DEAD (Asp-Glu-Ala-Asp) box polypeptide 1)
Signalling relations curated in SPIKE. Organism: Homo sapiens.

Upstream: MYC activates (+) DDX1 by transcription regulation. MYC putative target genes [Zeller 2006, PMID 17093053]
Interacts with: VCL (IP) [PMID 16189514]; NDRG1 (Y2H) [PMID 17145710]; HNRNPK (IP) [PMID 12183465, 16713569]; YWHAZ [PMID 15161933]; RELB (Y2H) [PMID 14743216, 17145710]; CSTF2 (IP) [PMID 16713569]